Organism: Homo sapiens

Regulation collected from pathway and interaction resources:
ADRM1+PSMA1+PSMA2+PSMA3+PSMA4+PSMA5+PSMA6+PSMA7+PSMB1+PSMB2+PSMB3+PSMB4+PSMB5+PSMB6+PSMB7+PSMC1+PSMC2+PSMC3+PSMC4+PSMC5+PSMC6+PSMD1+PSMD11+PSMD12+PSMD13+PSMD14+PSMD2+PSMD3+PSMD4+PSMD6+PSMD7+PSMD8+SEM1 complex inhibits [this complex] [SIGNOR; PMID 15571818]

Target: BZLF2+UBC
Identifier: complex of P03205_P0CG48